Organism: Shewanella sp W3-18-1
Source: RegPrecise 3
Regulator type: Transcription factor
Regulation mode: activator (repressor)
Size: 1 genes in 1 operons
Method: comparative genomics reconstruction; positions are relative to the first gene's start codon

Regulated operons:
- putA. Site: ATTGTATACAAA at -74 (score 5.4). Genes: putA (Sputw3181_0845): Proline dehydrogenase (EC 1.5.99.8) (Proline oxidase) / Delta-1-pyrroline-5-carboxylate dehydrogenase (EC 1.5.1.12).

Regulon: HypR regulon
Biological process: Proline and 4-hydrohyproline utilization
Effector: Proline; 4-hydroxyproline
Regulator family: GntR/Others
Regulator locus tag: Sputw3181_1655
Regulog: HypR - Shewanellaceae
